Complex: CDK8 subcomplex (CCNC, CDK8, MED13)
Species: Homo sapiens
Database: CORUM
Description: The human CDK8 subcomplex consisting of four proteins (CDK8, Cyclin C, Med12, and Med13) is a histone kinase that requires Med12 for activity and can function independently of Mediator. Med12, but not Med13, is essential for activating the CDK8 kinase. Med12 and Med13 each also independently interact with the CDK8/Cyclin-C pair. 1:1:1 stoichiometry was established for the CDK8 subcomplex based upon densitometry measurements
Functions: histone kinase activity
Cell line: HeLa nuclear extract
Purification: experimental knowledge based
Reference: PMID 19047373

Subunits (3):
- CCNC (cyclin C): Cyclin-C
- CDK8 (cyclin dependent kinase 8): Cyclin-dependent kinase 8
- MED13 (mediator complex subunit 13): Mediator of RNA polymerase II transcription subunit 13
